Equation: a 2-oxocarboxylate + L-alanine = an L-alpha-amino acid + pyruvate
Left side:
- a 2-oxocarboxylate [2-oxo monocarboxylic acid anion]: CHEBI:35179; formula C2O3R, charge -1; SMILES [1*]C(=O)C(=O)[O-]
- L-alanine [L-alanine zwitterion]: CHEBI:57972; formula C3H7NO2, charge 0; SMILES C[C@H]([NH3+])C(=O)[O-]
Right side:
- an L-alpha-amino acid [L-α-amino acid zwitterion]: CHEBI:59869; formula C2H4NO2R, charge 0; SMILES *[C@H]([NH3+])C(=O)[O-]
- pyruvate: CHEBI:15361; formula C3H3O3, charge -1; SMILES CC(=O)C(=O)[O-]
Reaction SMILES (left to right): [1*]C(=O)C(=O)[O-].C[C@H]([NH3+])C(=O)[O-]>>*[C@H]([NH3+])C(=O)[O-].CC(=O)C(=O)[O-]
Status: approved, chemically balanced.
General form of 19 reaction(s):
- L-glutamine + pyruvate = 2-oxoglutaramate + L-alanine (RHEA:10400)
- L-phenylalanine + pyruvate = 3-phenylpyruvate + L-alanine (RHEA:13053)
- L-arginine + pyruvate = 5-guanidino-2-oxopentanoate + L-alanine (RHEA:13833)
- L-alanine + 2-oxoglutarate = pyruvate + L-glutamate (RHEA:19453)
- L-serine + pyruvate = 3-hydroxypyruvate + L-alanine (RHEA:22852)
- L-valine + pyruvate = 3-methyl-2-oxobutanoate + L-alanine (RHEA:22912)
- glyoxylate + L-alanine = glycine + pyruvate (RHEA:24248)
- L-tryptophan + pyruvate = indole-3-pyruvate + L-alanine (RHEA:27586)
- 3-hydroxy-L-kynurenine + pyruvate = 4-(2-amino-3-hydroxyphenyl)-2,4-dioxobutanoate + L-alanine (RHEA:65912)
- L-kynurenine + pyruvate = 4-(2-aminophenyl)-2,4-dioxobutanoate + L-alanine (RHEA:65920)
- L-asparagine + pyruvate = 2-oxosuccinamate + L-alanine (RHEA:68372)
- N(omega),N(omega)-dimethyl-L-arginine + pyruvate = 5-(3,3-dimethylguanidino)-2-oxopentanoate + L-alanine (RHEA:77303)
- N(omega),N('omega)-dimethyl-L-arginine + pyruvate = 5-(3,3'-dimethylguanidino)-2-oxopentanoate + L-alanine (RHEA:77307)
- N(omega)-methyl-L-arginine + pyruvate = 5-(3-methylguanidino)-2-oxopentanoate + L-alanine (RHEA:77319)
- L-ornithine + pyruvate = 5-amino-2-oxopentanoate + L-alanine (RHEA:77327)
- oxaloacetate + L-alanine = L-aspartate + pyruvate (RHEA:77347)
- 2-oxobutanoate + L-alanine = (2S)-2-aminobutanoate + pyruvate (RHEA:77355)
- 4-methyl-2-oxopentanoate + L-alanine = L-leucine + pyruvate (RHEA:81635)
- L-cysteine + pyruvate = 2-oxo-3-sulfanylpropanoate + L-alanine (RHEA:82415)

Literature: PMID:38593075, PMID:13174595, PMID:13363834, PMID:13084587, PMID:13385257

Enzyme classification: EC 2.6.1.12, alanine--oxo-acid transaminase
Gene Ontology function: GO:0047635 L-alanine:oxo-acid transaminase activity
Cross-references: MetaCyc ALANINE--OXO-ACID-AMINOTRANSFERASE-RXN; KEGG R01261
Rhea entry RHEA:19953.
